FHIP2B (FHF complex subunit HOOK interacting protein 2B)
Homo sapiens, PhosphoSitePlus regulatory sites

UniProt: Q86V87

Modified sites with a known effect (1):
- S325 phosphorylation: GISWRLPsAPSDEAS | domain RAI16-like | function: molecular association, regulation | protein binding: 14-3-3 theta (induced) | PMID 25900241
